Organism: Yersinia pseudotuberculosis serotype O:1b (strain IP 31758)

Sub-pathway: 1-deoxy-D-xylulose 5-phosphate from D-glyceraldehyde 3-phosphate and pyruvate
Step 1 of 1: 1-deoxy-D-xylulose-5-phosphate synthase, gene dxs (YpsIP31758_3112), UniProt A7FLE4, EC 2.2.1.7
  D-glyceraldehyde 3-phosphate + pyruvate + H(+) = 1-deoxy-D-xylulose 5-phosphate + CO2 [RHEA:12605]
  Cofactors: Mg(2+), thiamine diphosphate
  Evidence for the pathway: by sequence model

Pathway: 1-deoxy-D-xylulose 5-phosphate biosynthesis (metabolic intermediate biosynthesis) in Yersinia pseudotuberculosis serotype O:1b (strain IP 31758).
